MNXR99821: Beta-N-acetylglucosaminylglycopeptide beta-1,4-galactosyltransferase, Golgi

Reaction: UDP + Keratan sulfate I biosynthesis, precursor 12 = UDP-alpha-D-galactose + Keratan sulfate I biosynthesis, precursor 11
Not balanced or not checked.
Compounds:
- UDP (MNXM1102128; chebi:58223), C9H11N2O12P2, charge -3, SMILES O=C1C=CN([C@@H]2O[C@H](COP(=O)([O-])OP(=O)([O-])[O-])[C@@H](O)[C@H]2O)C(=O)N1
- Keratan sulfate I biosynthesis, precursor 12 (MNXM11948; biggM:ksi_pre12)
- UDP-alpha-D-galactose (MNXM1104754; chebi:66914), C15H22N2O17P2, charge -2, SMILES O=C1C=CN([C@@H]2O[C@H](COP(=O)([O-])OP(=O)([O-])O[C@H]3O[C@H](CO)[C@H](O)[C@H](O)[C@H]3O)[C@@H](O)[C@H]2O)C(=O)N1
- Keratan sulfate I biosynthesis, precursor 11 (MNXM11947; biggM:ksi_pre11)

The same reaction in each source database:
- BiGG G14T9g (Beta-N-acetylglucosaminylglycopeptide beta-1,4-galactosyltransferase, Golgi): H+ + Keratan sulfate I biosynthesis, precursor 12 + UDP C9H11N2O12P2 = UDPgalactose + Keratan sulfate I biosynthesis, precursor 11
